Relations of Homo sapiens TUBA1C in PhosphoSitePlus, through Pathway Commons

TUBA1C has its phosphorylation controlled by PRKCA [PMID 19406749, 19691289, 21406692, 21983960, 22424773, 23312004 and 6 more].